Pathway figure: Pan-cancer molecular classes transcending tumor lineage across 32 cancer types, multiple data platforms, and over 10,000 cases
Paper: Pan-cancer molecular classes transcending tumor lineage across 32 cancer types, multiple data platforms, and over 10,000 cases. Fengju Chen, et al. Clin Cancer Res. ;24(9):2182-2193. PMC5932236, F4
Text mining of the figure suggests these Homo sapiens genes: CPT1A, CPT1B, PDK1, PDK2, PDK4, PDK3, PDP2, PDP1, ACY1, PDPR, CPT2, DLAT, DLD, ACADL, ACSL1, ACSL4, PDC, ACSL5, ACSL6, PDHA2, PDHA1, PDHB, FASN, PC, ACO2, CS, MDH2, ACLY, IDH3B, IDH3G, IDH3A, IDH2, FH, MDH1, OGDH, SUCLA2, SUCLG2, SUCLG1, SDHB, SDHC, SDHD, NNT, C6, JAG2, DLL3, DLL4, JAG1, DLL1, NOTCH1, NOTCH2, NOTCH4, NOTCH3, CCL2, CSF1, HIF1A, CD68, HES1, HEY2, HEY1, HES2, DTX1, CCL18, ZEB1, VIM, FGF18, IL10, SNAI1, MMP9, KEAP1, CUL3, PDCD1, VEGFA, PDGFA, AXIN1, CTNNB1, NFE2L2, APC, LAG3, C3, C7, SAGE1, MAGEA4, CTAG1B, CD86, CD80, CD48, TNFSF14, CTLA4, TNFRSF4, TNFRSF9, CD244, BTLA, CD4, CD247, LCK, C5, ME1, LYVE1
Text mining of the figure suggests these Mus musculus genes: Cpt1a, Cpt1b, Pdk1, Pdk2, Pdk4, Pdk3, Pdp2, Pdp1, Acy1, Pdpr, Cpt2, Dlat, Dld, Acadl, Acsl1, Acsl4, Pdc, Acsl5, Acsl6, Pdha2, Pdha1, Pdhb, Fasn, pc, Acc, Aco2, Cs, Mdh2, Acly, Idh3b, Idh3g, Idh3a, Idh2, fh, Mdh1, Ogdh, Sucla2, Suclg2, Suclg1, Sdhb, Sdhc, Sdhd, Nnt, C6, Jag2, Dll3, Dll4, Jag1, Dll1, Notch1, Notch2, Notch4, Notch3, Ccl2, Csf1, Hif1a, Cd68, Hes1, Hey2, Hey1, Hes2, Dtx1, Zeb1, Vim, Fgf18, Il10, Snai1, Mmp9, Keap1, Cul3, Pdcd1, Vegfa, Pdgfa, Axin1, Ctnnb1, Nfe2l2, Apc, Lag3, C3, C7, Magea4, Cd86, Cd80, Cd48, Tnfsf14, Tcra, Ctla4, Tnfrsf4, Tnfrsf9, Btla, Cd4, Cd247, Lck, Lyve1

Caption: (A) Pathway diagram representing core metabolic pathways, with differential expression patterns represented (using values normalized within cancer type), comparing tumors in pan-cancer classes c1, c6, or c8 with tumors in the other seven classes (red, significantly higher in c1/c6/c8). (B) Diagram of tumor-associated macrophage roles in the tumor microenvironment(), and of Notch, NRF2-ARE, and Wnt/beta-catenin pathways, with differential expression patterns represented (using values normalized within cancer type), comparing tumors in pan-cancer classes c3, c7, or c8 with tumors in the other seven classes (red, significantly higher in c3/c7/c8). (C) Diagram of immune checkpoint pathway (featuring interactions between T cells and antigen-presenting cells, including tumor cells), with differential expression patterns represented (using values normalized within cancer type), comparing tumors in pan-cancer classes c3, c5, or c10 with tumors in the other seven classes (red, significantly higher in c3/c5/c10). P-values in parts A-C by Mann-Whitney U-test. FDR, false discovery rate.
